Organism: Homo sapiens

Complexes listed under this subunit:
1. Q05BX2 x2, [this subunit] [PDB; PDB:8q9r, PDB:8q9n]

Subunit: HDAC9